CysL regulon
Geobacillus kaustophilus HTA426, RegPrecise 3

Biological process: Sulfite reduction
Effector: Sulfate; Sulfite; Thiosulfate
Regulator family: LysR
Regulator locus tag: GK1408
Regulog: CysL - Bacillales
Regulator type: Transcription factor
Regulation mode: repressor (activator)
Size: 3 genes in 2 operons
Method: comparative genomics reconstruction; positions are relative to the first gene's start codon

Regulated operons:
- cysJ-cysI. Sites: ATTAGAAATACTAAT at -194 (score 4.9); ATTTATTTTACTAAT at -163 (score 4.9). Genes: cysJ (GK1409): Sulfite reductase [NADPH] flavoprotein alpha-component (EC 1.8.1.2); cysI (GK1410): Sulfite reductase [NADPH] hemoprotein beta-component (EC 1.8.1.2).
- cysL. Sites: ATTAGTAAAATAAAT at -81 (score 4.9); ATTAGTATTTCTAAT at -50 (score 4.9). Genes: cysL (GK1408): Transcriptional regulator for sulfite reductase, LysR family.
